Inositol polyphosphate phosphatases
Organism: Homo sapiens
Source: scConnect, family

Members (13):
INPP1, INPP4A, INPP4B, INPP5A, INPP5B, INPP5D, INPP5E, INPP5J, INPP5K, INPPL1, OCRL, SYNJ1, SYNJ2